MNXR171592: reaction in the MetaNetX namespace

Reaction: UDP (MNXM1102128) + H(+) (MNXM1) + (9Z)-17-hydroxyoctadec-9-enoate 17-O-sophoroside (MNXM747425) = UDP-alpha-D-glucose (MNXM1364019) + (9Z)-17-hydroxyoctadec-9-enoate 17-O-beta-D-glucoside (MNXM747424)
Mass and charge balanced.
Compounds:
- UDP (MNXM1102128; chebi:58223), C9H11N2O12P2, charge -3, SMILES O=C1C=CN([C@@H]2O[C@H](COP(=O)([O-])OP(=O)([O-])[O-])[C@@H](O)[C@H]2O)C(=O)N1
- H(+) (MNXM1; mnx:PROTON), H, charge 1, SMILES [H+]
- (9Z)-17-hydroxyoctadec-9-enoate 17-O-sophoroside (MNXM747425; chebi:144058), C30H53O13, charge -1, SMILES CC(CCCCCC/C=C\CCCCCCCC(=O)[O-])O[C@@H]1O[C@H](CO)[C@@H](O)[C@H](O)[C@H]1O[C@@H]1O[C@H](CO)[C@@H](O)[C@H](O)[C@H]1O
- UDP-alpha-D-glucose (MNXM1364019; chebi:58885), C15H22N2O17P2, charge -2, SMILES O=C1C=CN([C@@H]2O[C@H](COP(=O)([O-])OP(=O)([O-])O[C@H]3O[C@H](CO)[C@@H](O)[C@H](O)[C@H]3O)[C@@H](O)[C@H]2O)C(=O)N1
- (9Z)-17-hydroxyoctadec-9-enoate 17-O-beta-D-glucoside (MNXM747424; chebi:144057), C24H43O8, charge -1, SMILES CC(CCCCCC/C=C\CCCCCCCC(=O)[O-])O[C@@H]1O[C@H](CO)[C@@H](O)[C@H](O)[C@H]1O

The same reaction in each source database:
- Rhea 60964: (9Z)-17-hydroxyoctadec-9-enoate 17-O-beta-D-glucoside + UDP-alpha-D-glucose = (9Z)-17-hydroxyoctadec-9-enoate 17-O-sophoroside + UDP + H(+)
